Target: POLR2B
Organism: Homo sapiens
Identifier: P30876
Protein name: DNA-directed RNA polymerase II subunit RPB2

Regulation collected from pathway and interaction resources:
- ABL1 (Tyrosine-protein kinase ABL1) acts on POLR2B [SPIKE; PMID 7504297]
- ABL2 (Tyrosine-protein kinase ABL2) acts on POLR2B [SPIKE; PMID 7504297]
- Signalling regulators without a cited paper, each acts on POLR2B: ATM [SPIKE]
- Signalling regulators without a cited paper, each activates POLR2B: CCNT1, CCNT2, CDK9, ERCC2, ERCC3, GTF2H1, GTF2H3, GTF2H4 [Wang]
- AR (Androgen receptor) regulates transcription of POLR2B [HTRIdb; PMID 20610535]
- FOXP3 (Forkhead box protein P3) regulates transcription of POLR2B [HTRIdb; PMID 20554955]
- Binding partners, no direction known: BRCA1 [SPIKE; PMID 15886201]; DHX9 [SPIKE; PMID 9662397]; GTF2F1 [HINT, Wang; PMID 27193682, 31110295, 33707221, 35271311]; GTF2F2 [HINT, Wang; PMID 27193682, 31110295, 33707221, 35271311]; MED10 [HINT, SPIKE; PMID 15175163, 35271311, 17145710]; MED19 [HINT, SPIKE; PMID 15175163, 21729782, 35271311, 17145710]; MED26 [HINT, SPIKE; PMID 15175163, 21729782, 17145710]; MED29 [HINT, SPIKE; PMID 15175163, 35271311, 17145710]; MED9 [HINT, SPIKE; PMID 15175163, 35271311, 17145710]; NELFA [HINT, Wang; PMID 26496610, 35271311]; POLR2A [HINT, Wang; PMID 19240132, 27193682, 30190596, 31110295, 33707221, 33767390, 35271311]; POLR2C [HINT, HPRD, Wang; PMID 18562274, 27193682, 30190596, 31110295, 33707221, 33767390, 35271311, 9201987]; POLR2D [HINT, HPRD, Wang; PMID 10567706, 27193682, 31110295, 33707221, 33961781, 35271311]; POLR2E [HINT, Wang; PMID 35271311, 9201987]; POLR2F [HINT, Wang; PMID 26496610, 27193682, 31110295, 33707221, 33767390, 33961781, 35271311]; POLR2G [HINT, Wang; PMID 26496610, 27193682, 31110295, 33707221, 33767390, 33961781, 35271311]; POLR2H [HINT, HPRD, Wang; PMID 27193682, 30190596, 33767390, 35271311, 9201987]; POLR2I [HINT, Wang; PMID 27193682, 30190596, 31110295, 33707221, 33767390, 35271311]; POLR2J [HINT, Wang; PMID 27193682, 30190596, 31110295, 33707221, 33767390, 33961781, 35271311]; POLR2K [HINT, Wang; PMID 27193682, 30190596, 31110295, 33707221, 33767390, 35271311, 9201987]; POLR2L [HINT, HPRD, Wang; PMID 27193682, 30190596, 31110295, 33707221, 33767390, 33961781, 35271311, 9201987]; WWOX [DOMINO, SPIKE; PMID 16055720]

Intercellular roles and location: intracellular